CSPG4
Organism: Homo sapiens
Protein name: Chondroitin sulfate proteoglycan 4

Receptors in cell-cell communication lists:
1. ITGA3+ITGB1: listed by CellChatDB (via LIANA), CellChatDB v2, CellPhoneDB (via LIANA), ICELLNET v2, LIANA consensus; CSPG4 signalling; cell-cell contact; Cell adhesion; PMID 30213051, 11278606
2. ITGA2+ITGB1: listed by Cellinker (via LIANA), ICELLNET v2; Cell adhesion; PMID 11278606
3. ITGA3 (Integrin alpha-3): listed by ConnectomeDB2025; inferred from the human pair; PMID 15181153
4. ITGA4+ITGB1: listed by ICELLNET v2; Cell adhesion; PMID 10587647
5. ITGB1 (Integrin beta-1): listed by ConnectomeDB2025; inferred from the human pair; PMID 15181153
6. ITGB1+ITGA3: listed by CellPhoneDB v5; ligand-receptor
7. LGALS3 (Galectin-3): listed by ConnectomeDB2025; inferred from the human pair; PMID 15181153